Candidate Homo sapiens genes, from OCR of the figure and alias matching: FGF1, FGFR1, STAT3, SH2B1, EGR1, CDH2

Caption: Schematic model of how SH2B1β enhances gene expression and neuronal differentiation through STAT3 (step 1). After FGF1 stimulation, SH2B1β and STAT3 interact with FGFR1 (step 2). SH2B1β subsequently interacts with STAT3 (step 3) and transports STAT3 to the nucleus (step 4). SH2B1β and STAT3 dissociate, followed by the formation of STAT3-STAT3 dimers and/or STAT3-Sp1 heterodimers, both of which bind to the promoter regions of differentiation genes, such as Egr1 (step 5) and Cdh2 (step 6). In a parallel pathway, phosphorylated STAT3 forms a homodimer and shuttles to the nucleus in response to FGF1 stimulation (step 7). SH2B1β may regulate a putative serine kinase (K) that phosphorylates STAT3. Solid line, known pathways or pathways identified in this study; dashed line, putative steps.
Paper: SH2B1β Interacts with STAT3 and Enhances Fibroblast Growth Factor 1-Induced Gene Expression during Neuronal Differentiation. Yu-Jung Chang, et al. Mol Cell Biol. 2014 Mar;34(6):1003-1019. PMC3958036, F9
Pathway figure: Schematic model of how SH2B1B enhances gene expression and neuronal differentiation through STAT3 (step 1)
